PCDHGA6: pathway-derived functional interactions
Reactome functional interaction network. Organism: Homo sapiens.

PCDHGA6 is acted on by [catalysis, same complex, shared input] CTNNB1.
PCDHGA6 is functionally linked, without direction, to [same complex, shared input] ACTA1, ACTA2, ACTB, ACTBL2, ACTC1, ACTG1, ACTG2, CTNNA2.
PCDHGA6 is functionally linked, without direction, to [same complex] CTNNA1, CTNNA3, CTNNAL1.
PCDHGA6 is functionally linked, without direction, to [shared input] CDH1, CDH10, CDH11, CDH12, CDH13, CDH15, CDH16, CDH17, CDH18, CDH19, CDH20, CDH22, CDH23, CDH24, CDH3, CDH4, CDH5, CDH6, CDH7, CDH8, CDH9, CDHR1, CDHR2, CELSR1, CELSR2, CELSR3, DCHS1, FAT1, FAT2, PCDH1, PCDH10, PCDH11X, PCDH11Y, PCDH12, PCDH15, PCDH20, PCDH7, PCDH8, PCDH9, PCDHA1, PCDHA10, PCDHA11, PCDHA12, PCDHA13, PCDHA2, PCDHA3, PCDHA4, PCDHA5, PCDHA6, PCDHA7, PCDHA8, PCDHA9, PCDHAC1, PCDHAC2, PCDHB1, PCDHB10, PCDHB11, PCDHB12, PCDHB13, PCDHB14, PCDHB15, PCDHB16, PCDHB2, PCDHB3, PCDHB4, PCDHB5, PCDHB6, PCDHB7, PCDHB8, PCDHGA1, PCDHGA10, PCDHGA11, PCDHGA12, PCDHGA2, PCDHGA3, PCDHGA5, PCDHGA7, PCDHGA8, PCDHGB1, PCDHGB2, PCDHGB4, PCDHGB6, PCDHGB7, PCDHGC3, PCDHGC4, PCDHGC5.